ihha (ZFIN:ZDB-GENE-051010-1)
GO-CAM causal activity model. Organism: Danio rerio.

Annotated activities:
- ihha acts causally upstream of or within osteoblast differentiation [mutant phenotype: PMID 19906866]
- ihha acts causally upstream of or within swim bladder morphogenesis [mutant phenotype: PMID 19422819]
- ihha acts causally upstream of or within intramembranous ossification [mutant phenotype: PMID 22627283]
- ihha acts causally upstream of or within swim bladder development [mutant phenotype: PMID 22008465]
- ihha acts causally upstream of or within smoothened signaling pathway [mutant phenotype: PMID 22627283]